GDPD2 (glycerophosphodiester phosphodiesterase domain containing 2)
Signalling relations curated in SPIKE. Organism: Homo sapiens.

Interacts with: HEXD (Y2H) [PMID 16169070, 17145710]; FRA10AC1 (IP) [PMID 16169070]; ATP5F1C (IP) [PMID 16169070]; SGSM2 (IP) [PMID 16169070]